LILRB4 in the development of various diseases
LILRB4, from the immune system to the disease target. Jiachen Liu, et al. Am J Transl Res. 2020;12(7):3149-3166. PMC7407714, F4

The role of LILRB4 in the development of various diseases. The expression of LILRB4 affects the development of various immune diseases. For example, LILRB4 deficiency plays a detrimental role in the activation of macrophages (BMDMs) associated with acute lung injury by promoting the NF-kappaB signaling pathway. The loss of LILRB4 accelerates cardiac hypertrophy by promoting upregulation of caspase-3 activation via the nuclear factor kappaB (NF-kappaB) signaling pathway. LILRB4 inhibits the ubiquitination of TRAF6 by recruiting SHP1, which largely reverses nonalcoholic fatty liver disease (NAFLD). LILRB4 deficiency promotes atherogenesis by reducing Shp1 phosphorylation.
